L-proline biosynthesis in Rhodospirillum rubrum (strain ATCC 11170 / ATH 1.1.1 / DSM 467 / LMG 4362 / NCIMB 8255 / S1)

Class: Amino-acid biosynthesis

Sub-pathway: L-glutamate 5-semialdehyde from L-glutamate
Step 1 of 2: Glutamate 5-kinase, gene proB (Rru_A1239), UniProt Q2RV05, EC 2.7.2.11
  L-glutamate + ATP = L-glutamyl 5-phosphate + ADP [RHEA:14877]
  Location: Cytoplasm
  Evidence for the pathway: by sequence model
Step 2 of 2: Gamma-glutamyl phosphate reductase, gene proA (Rru_A1238), UniProt Q2RV06, EC 1.2.1.41
  L-glutamate 5-semialdehyde + phosphate + NADP(+) = L-glutamyl 5-phosphate + NADPH + H(+) [RHEA:19541]
  Location: Cytoplasm
  Function: Catalyzes the NADPH-dependent reduction of L-glutamate 5-phosphate into L-glutamate 5-semialdehyde and phosphate. The product spontaneously undergoes cyclization to form 1-pyrroline-5-carboxylate.
  Evidence for the pathway: by sequence model
